Lignin biosynthesis
Stacking of a low-lignin trait with an increased guaiacyl and 5-hydroxyguaiacyl unit trait leads to additive and synergistic effects on saccharification efficiency in Arabidopsis thaliana. Lisanne de Vries, et al. Biotechnol Biofuels. 2018;11:257. PMC6146604, Fig. 1

Lignin biosynthesis. The red box shows the pentose phosphate pathway, the orange box shows the shikimate pathway and the synthesis of the aromatic amino acid phenylalanine, the green box shows the general phenylpropanoid pathway and the blue box shows the monolignol specific pathway. Dotted arrows indicate more than one (enzymatic) conversion. In blue are the mutant alleles studied, in green 5-hydroxyconiferyl alcohol, that upon incorporation in lignin, gives rise to 5-hydroxyguaiacyl units. 4CL 4-coumarate:CoA ligase, 6PGD 6-phosphogluconate dehydrogenase, ADT arogenate dehydratase, AT amino transferase, C3H P-coumarate 3-hydroxylase, C4H cinnamate 4-hydroxylase, CAD cinnamyl alcohol dehydrogenase, CCoAOMT caffeoyl-COA O-methyltransferase, CCR cinnamoyl-CoA reductase, CM chorismate mutase, COMT caffeic acid O-methyltransferase, CS chorismate synthase, CSE caffeoyl shikimate esterase, DHQD/SD 3-dehydroquinate dehydratase/shikimate dehydrogenase, DHS 3-deoxy-d-arabino-heptulosonate 7-phosphate synthase, DQS 3-dehydroquinate synthase, EPSPS 5-enolpyruvylshikimate-3-phosphate synthase, F5H ferulate 5-hydroxylase, G6PD glucose-6-phosphate dehydrogenase, HCT hydroxycinnamoyl-COA shikimate/quinate hydroxycinnamoyl transferase, HPI hexose phosphate isomerase, PAL penylalanine ammonia-lysase, PDT prephenate dehydratase, RPE ribose-5-phosphate epimerase, RPI ribose-5-phosphate isomerase, SK shikimate kinase, SOL3 6-gluconolactonase, TKT transketolase, TRA transaldolase

Text mining of the figure suggests these Homo sapiens genes: G6PD, RPE, TRA, TKT, CS, C3, COMT, CAD
